Pathway figure: Multi-Omic Analysis to Characterize Metabolic Adaptation of the E. coli Lipidome in Response to Environmental Stress
Paper: Multi-Omic Analysis to Characterize Metabolic Adaptation of the E. coli Lipidome in Response to Environmental Stress. Thomas Kralj, et al. Metabolites. 2022 Feb;12(2):171. PMC8880424, F6
Automatic matches of the figure's words to Homo sapiens gene names (unchecked): PGP, PSD, C9

Caption: Pathway of E. coli lipid metabolism annotated to show alterations in lipid metabolism-associated protein abundances between EGP and SGP conditions. A heatmap is used to show proteins with increased abundance in either the EGP (blue) or SGP (red). Proteins whose abundance changes are statistically significant are annotated with a bold black box. Proteins not observed are annotated with a dashed white box. The full names and abbreviations of the enzymes labelled in this figure are shown in .
